Causal activity model. Organism: Drosophila melanogaster.

1. receptor ligand activity, enabled by wg [direct assay: PMID 15459103, PMID 8717036]
   input: fz2 [PMID 15459103]
   occurs in: extracellular region [PMID 16291792]
   part of: canonical Wnt signaling pathway [PMID 15459103, PMID 8717036]
   directly positively regulates (+) step 3 (fz2 Wnt receptor activity) [direct assay: PMID 15459103, PMID 8717036]; step 2 (arr coreceptor activity) [direct assay: PMID 16530179]

2. coreceptor activity, enabled by arr [genetic interaction: PMID 12729465]
   occurs in: plasma membrane [PMID 16530179]
   part of: canonical Wnt signaling pathway [PMID 37798281]
   directly negatively regulates (-) step 7 (Axn beta-catenin binding) [genetic interaction: PMID 12729465]

3. Wnt receptor activity, enabled by fz2 [direct assay: PMID 15459103, PMID 8717036]
   input: wg [PMID 12729465, PMID 15459103, PMID 8717036]
   occurs in: plasma membrane [PMID 8717036]
   part of: canonical Wnt signaling pathway [PMID 12729465]
   directly positively regulates (+) step 4 (dsh signaling receptor complex adaptor activity) [author statement without traceable support: PMID 15459103]

4. signaling receptor complex adaptor activity, enabled by dsh [direct assay: PMID 12711303]
   input: Axn [PMID 12711303]; fz2 (part of Wnt-Frizzled-LRP5/6 complex) [PMID 12711303]; arr (part of Wnt-Frizzled-LRP5/6 complex) [PMID 12711303]
   part of: canonical Wnt signaling pathway [PMID 12711303]
   directly negatively regulates (-) step 9 (sgg protein serine/threonine kinase activity) [author statement without traceable support: PMID 12711303]
   is causally upstream of, negative effect (-) step 5 (sgg protein serine/threonine kinase activity) [mutant phenotype: PMID 12711303]

5. protein serine/threonine kinase activity, enabled by sgg [mutant phenotype: PMID 29408853]
   input: Axn [PMID 29408853]
   occurs in: cytosol [PMID 25294944]
   part of: negative regulation of canonical Wnt signaling pathway [PMID 29408853]
   is causally upstream of, positive effect (+) step 7 (Axn beta-catenin binding) [mutant phenotype: PMID 29408853]

6. molecular adaptor activity, enabled by Apc2 [mutant phenotype: PMID 22645652]
   input: Axn [PMID 22645652]; arm [PMID 21471006]
   part of: negative regulation of canonical Wnt signaling pathway [PMID 26446838]
   directly positively regulates (+) step 7 (Axn beta-catenin binding) [mutant phenotype: PMID 22645652]

7. beta-catenin binding, enabled by Axn [direct assay: PMID 10073940]
   input: arm [PMID 10073940]
   part of: negative regulation of canonical Wnt signaling pathway [PMID 10073940]
   directly positively regulates (+) step 9 (sgg protein serine/threonine kinase activity) [direct assay: PMID 10073940]

8. protein serine/threonine kinase activity, enabled by CkIalpha [direct assay: PMID 14966281]
   input: arm [PMID 14966281]
   part of: negative regulation of canonical Wnt signaling pathway [PMID 14966281]
   directly positively regulates (+) step 9 (sgg protein serine/threonine kinase activity) [direct assay: PMID 14966281]

9. protein serine/threonine kinase activity, enabled by sgg [direct assay: PMID 14966281]
   input: arm [PMID 14966281]
   occurs in: cytosol [PMID 25294944]
   part of: negative regulation of canonical Wnt signaling pathway [PMID 14966281]
   directly positively regulates (+) step 10 (Roc1a ubiquitin protein ligase activity) [mutant phenotype: PMID 22359584]

10. ubiquitin protein ligase activity, enabled by Roc1a [direct assay: PMID 12062088]
   input: arm [PMID 12062088]
   part of: negative regulation of canonical Wnt signaling pathway [PMID 22359584]
   directly negatively regulates (-) step 11 (arm transcription coactivator activity) [mutant phenotype: PMID 22359584]

11. transcription coactivator activity, enabled by arm [direct assay: PMID 15043810]
   occurs in: nucleus [PMID 12556495]
   part of: canonical Wnt signaling pathway [PMID 15043810]

Gene products: Apc2, Axn, CkIalpha, Roc1a, arm, arr, dsh, fz2, sgg, wg

Model: canonical Wnt signaling pathway via wg-fz2 (D.mel)